Olfr340 (MGI:MGI:3030174)
Organism: Mus musculus
Type: Gene Ontology causal activity model

Annotated activities:
- Or1j12 acts causally upstream of or within sensory perception of smell [sequence alignment: PMID 14611657]
- Or1j12 acts causally upstream of or within G protein-coupled receptor signaling pathway [sequence alignment: PMID 14611657]
- Or1j12 has olfactory receptor activity [sequence alignment: PMID 14611657]
Other statements:
- Or1j12 (located in membrane) [sequence alignment: PMID 14611657]